Regulon: LexA regulon
Species: Thauera sp. MZ1T
Database: RegPrecise 3
Biological process: SOS response
Effector: DNA damage
Regulator family: LexA
Regulator locus tag: Tmz1t_2297
Regulog: LexA - Various betaproteobacteria
Regulator type: Transcription factor
Regulation mode: repressor
Size: 5 genes in 3 operons
Method: comparative genomics reconstruction; positions are relative to the first gene's start codon

Regulated operons:
Operon uvrD
  Site: GGCTGAATATACTTACAGCC at -20 (score 5.4)
  uvrD (Tmz1t_0548): ATP-dependent DNA helicase II
Operon lexA-imuA-imuB
  Site: GACTGTTTAAAATTACAGCC at -37 (score 5.9)
  lexA (Tmz1t_2297): SOS-response repressor and protease LexA (EC 3.4.21.88)
  imuA (Tmz1t_2298): Predicted RecA/RadA recombinase
  imuB (Tmz1t_2299): DNA polymerase-like protein PA0670
Operon dnaE2
  Site: AACTGTATTTTTATACAGTC at -25 (score 5.8)
  dnaE2 (Tmz1t_1948): DNA polymerase III alpha subunit (EC 2.7.7.7)
